Pathway: CMP-3-deoxy-D-manno-octulosonate biosynthesis
Organism: Pseudomonas fluorescens (strain Pf0-1)

Class: Nucleotide-sugar biosynthesis

Sub-pathway: CMP-3-deoxy-D-manno-octulosonate from 3-deoxy-D-manno-octulosonate and CTP
Step 1 of 1: 3-deoxy-manno-octulosonate cytidylyltransferase, gene kdsB (Pfl01_4173), UniProt Q3K8J4, EC 2.7.7.38
  3-deoxy-alpha-D-manno-oct-2-ulosonate + CTP = CMP-3-deoxy-beta-D-manno-octulosonate + diphosphate [RHEA:23448]
  Location: Cytoplasm
  Evidence for the pathway: by sequence model
